Curated chemical-gene interactions, Comparative Toxicogenomics Database
Organism: Mus musculus

The compound results in decreased activity of protein:
- Glo1 (PMID 17243824)

Interactions in context:
- [the compound co-treated with Glucose] binds to PPARA protein (PMID 18812576)
- the compound inhibits the reaction [Glucose inhibits the reaction [Palmitoyl Coenzyme A analog binds to PPARA protein]] (PMID 18812576)

Compound: Tolmetin (MeSH D014046)
